MNXR164083: reaction in the MetaNetX namespace

Reaction: an AmbB non-ribosomal peptide synthase + H(+) + L-alanyl-L-glutamyl-[AmbE non-ribosomal peptide synthase] = L-alanyl-[AmbB non-ribosomal peptide synthase] + O-[S-(L-glutamyl)pantetheine-4'-phosphoryl]serine residue
Mass and charge balanced.
Compounds:
- an AmbB non-ribosomal peptide synthase (MNXM1089661; metacycM:AmbB), C14H25N3O8PS*2, charge -1, SMILES [*]N[C@@H](COP(=O)([O-])OCC(C)(C)[C@@H](O)C(=O)NCCC(=O)NCCS)C([*])=O
- H(+) (MNXM1; mnx:PROTON), H, charge 1, SMILES [H+]
- L-alanyl-L-glutamyl-[AmbE non-ribosomal peptide synthase] (MNXM743907; metacycM:L-alanyl-L-glutamyl-AmbE), C22H37N5O12PS*2, charge -1, SMILES [*]N[C@@H](COP(=O)([O-])OCC(C)(C)[C@@H](O)C(=O)NCCC(=O)NCCSC(=O)[C@H](C)NC(=O)[C@@H]([NH3+])CCC(=O)[O-])C([*])=O
- L-alanyl-[AmbB non-ribosomal peptide synthase] (MNXM1089769; metacycM:L-Alanyl-AmbB), C17H31N4O9PS*2, charge 0, SMILES [*]N[C@@H](COP(=O)([O-])OCC(C)(C)[C@@H](O)C(=O)NCCC(=O)NCCSC(=O)[C@H](C)[NH3+])C([*])=O
- O-[S-(L-glutamyl)pantetheine-4'-phosphoryl]serine residue (MNXM743465; chebi:144960), C19H32N4O11PS*2, charge -1, SMILES [*]N[C@@H](COP(=O)([O-])OCC(C)(C)[C@@H](O)C(=O)NCCC(=O)NCCSC(=O)[C@@H]([NH3+])CCC(=O)[O-])C([*])=O
EC numbers: 2.3.1

The same reaction in each source database:
- MetaCyc RXN-18805: L-alanyl-[AmbB non-ribosomal peptide synthase] + L-glutamyl-[ambE non-ribosomal peptide synthase] => L-alanyl-L-glutamyl-[AmbE non-ribosomal peptide synthase] + an AmbB non-ribosomal peptide synthase + H+
